Anaplerotic Pathway in Geobacter metallireducens
Subsystem of Feist2014 - Geobacter metallireducens GS-15 metabolism (BioModels MODEL2204190002), a genome-scale metabolic model of Geobacter metallireducens. It holds 4 reactions and 7 genes.

1. Lactate dehydrogenase (LACD)
   dihydrolipoyl carrier protein LarG + Menaquinol 8 + 2 Pyruvate <=> 2 D-Lactate + lipoyl carrier protein LarG + Menaquinone 8  (cytosol)
   Genes: (Gmet_3245 and Gmet_3246) and Gmet_0985

2. succinyl:D-lactate coenzyme A transferase (DLTO)
   D-Lactate + Succinyl-CoA <=> Lactoyl-CoA + Succinate  (cytosol)
   Genes: Gmet_3044 or Gmet_1730

3. Lactoyl coA dehydratase (LCD), EC 4.2.1.54
   Lactoyl-CoA => H2O + Acrylyl CoA  (cytosol)
   Genes: Gmet_0545

4. lactate racemase (LacR), EC 5.1.2.1
   L-Lactate <=> D-Lactate  (cytosol)
   Genes: Gmet_3244

Genes: Gmet_3044, Gmet_1730, Gmet_3245, Gmet_3246, Gmet_0985, Gmet_0545, Gmet_3244